Compound: beta-Pyrufuran
KEGG compound C08948
Also called: 1,2,4-Trimethoxy-3-dibenzofuranol

Properties:
* Formula: C15H14O5
* Exact mass: 274.0841
* Mol weight: 274.27

Comment:
* See alpha-Pyrufuran

Cross-references:
* CAS: 88256-04-6
* PubChem: 11140
* KNApSAcK: C00002407
* NIKKAJI: J591.332B
